Complex: NRZ tethering complex
Organism: Homo sapiens
Complex Portal accession: CPX-6201
Also called: NZR complex; Dsl1/NZR complex; mammalian Dsl1 complex; CATCHR family complex

Multisubunit tethering complex for retrograde trafficking of COPI vesicles from the Golgi to the endoplasmic reticulum.

Gene Ontology: Dsl1/NZR complex (GO:0070939); retrograde vesicle-mediated transport, Golgi to endoplasmic reticulum (GO:0006890)

Components:
- NBAS (NBAS subunit of NRZ tethering complex, UniProt A2RRP1)
- ZW10 (Centromere/kinetochore protein zw10 homolog, UniProt O43264)
- RINT1 (RAD50-interacting protein 1, UniProt Q6NUQ1)

Evidence: physical interaction evidence used in manual assertion (ECO:0000353); intact:EBI-15854079
References: PMID 15029241, PMID 20462495, PMID 25364732